Maleic acid
KEGG compound C01384
Also called: Maleate; cis-Butenedioic acid

[Properties]
Formula: C4H4O4
Exact mass: 116.0110
Mol weight: 116.07

[Reactions]
Maleic acid <=> Fumarate (R01087, EC 5.2.1.1)
(R)-Malate <=> Maleic acid + H2O (R02419, EC 4.2.1.31)
Maleic acid + Ammonia <=> Maleamate + H2O (R03540, EC 3.5.1.107)
Maleylpyruvate + H2O <=> Maleic acid + Pyruvate (R11257, EC 3.7.1.23)

[Pathways]
Tyrosine metabolism (map00350)
Butanoate metabolism (map00650)
Nicotinate and nicotinamide metabolism (map00760)
Metabolic pathways (map01100)
Microbial metabolism in diverse environments (map01120)

[Modules]
Nicotinate degradation, nicotinate => fumarate (M00622)

[Cross-references]
CAS: 110-16-7
PubChem: 4579
ChEBI: 18300
KNApSAcK: C00007417
PDB-CCD: MAE[PDBj]
J-GLOBAL: J2.446E
